Organism: Bacillus cereus (strain AH187)

Sub-pathway: carbamoyl phosphate from L-arginine
Step 2 of 2: Ornithine carbamoyltransferase, gene arcB (BCAH187_A4262), UniProt B7HNP5, EC 2.1.3.3
  carbamoyl phosphate + L-ornithine = L-citrulline + phosphate + H(+) [RHEA:19513]
  Location: Cytoplasm
  Evidence for the pathway: by sequence model

Pathway: L-arginine degradation via ADI pathway (amino-acid degradation) in Bacillus cereus (strain AH187).
